Pathway figure: Roles of interleukin-10 (IL-10) in determination of pregnancy
Paper: Significant roles played by interleukin-10 in outcome of pregnancy. Masoud Mobini, et al. Iran J Basic Med Sci. 2016 Feb;19(2):119-124. PMC4818358, Figure 1
Possible Homo sapiens genes, matched automatically to the figure's text: VIT, STAT3, JAK1

Caption: Roles of interleukin-10 (IL-10) in determination of pregnancy. As mentioned in the figure, SP-A, 17β-esteradiol, IDO vitamin D3, and IL-10 genetic variations can alter expression of IL-10. IL-10 inhibits preterm delivery using several mechanisms including development of T regulatory lymphocytes and tolerogenic DCs, activation of the JAK1/STAT3 pathway, down-regulation of COX-2, and also inhibition of LPS-induced preterm delivery
